MNXR102463: Binding of pectins with deoxycholic acid in the intestinal lumen, reducing serum cholsterol levels.

Reaction: Pectins (MNXM163549) + deoxycholate (MNXM738432) = Pectin-deoxycholic acid complex (MNXM165064)
Not balanced or not checked.
Compounds:
- Pectins (MNXM163549; biggM:pect), C6H8O6*2, charge 0, SMILES [*]O[C@@H]1[C@H](O)[C@@H](O)[C@@H]([*])O[C@@H]1C(=O)O
- deoxycholate (MNXM738432; chebi:23614), C24H39O4, charge -1, SMILES C[C@H](CCC(=O)[O-])[C@H]1CC[C@H]2[C@@H]3CC[C@@H]4C[C@H](O)CC[C@]4(C)[C@H]3C[C@H](O)[C@]12C
- Pectin-deoxycholic acid complex (MNXM165064; biggM:pectindchac)

The same reaction in each source database:
- BiGG PECDCHe (Binding of pectins with deoxycholic acid in the intestinal lumen, reducing serum cholsterol levels.): Pectin-deoxycholic acid complex = H+ + Deoxycholate + Pectins
